Compound: (E)-1-(L-Cysteinylglycine-S-yl)-N-hydroxy-omega-(methylsulfanyl)butan-1-imine
KEGG compound C23237

## Pathways
- Glucosinolate biosynthesis (map00966)
- Biosynthesis of secondary metabolites (map01110)
